Fgf20 (MGI:MGI:1891346)
Organism: Mus musculus
Type: Gene Ontology causal activity model

Annotated activities:
- Fgf20 has fibroblast growth factor receptor binding [sequence orthology: GO_REF:0000008]
- Fgf20 acts causally upstream of or within inner ear receptor cell differentiation (occurs in cochlea; results in acquisition of features of auditory hair cell) [mutant phenotype: PMID 18524904]
- Fgf20 acts causally upstream of or within positive regulation of ERK1 and ERK2 cascade [sequence orthology: GO_REF:0000008]
- Fgf20 acts causally upstream of or within regulation of cardiac muscle cell proliferation [genetic interaction: PMID 20713518]
- Fgf20 acts causally upstream of or within positive regulation of cell population proliferation [sequence orthology: GO_REF:0000008]
- Fgf20 acts causally upstream of or within fibroblast growth factor receptor signaling pathway [sequence orthology: GO_REF:0000008]
- Fgf20 acts causally upstream of or within cell differentiation [mutant phenotype: PMID 18524904]